MLH1 (SGD:S000004777)
GO-CAM causal activity model. Organism: Saccharomyces cerevisiae S288C.

Annotated activities:
- MLH1 has ATP binding [mutant phenotype: PMID 10938116]
- MLH1 has ATP hydrolysis activity [mutant phenotype: PMID 11717305]
- MLH1 acts in mismatch repair [mutant phenotype: PMID 2685551]
- CPX-1666 acts in mismatch repair [direct assay: PMID 39704127]
- MLH1 acts in reciprocal meiotic recombination [mutant phenotype: PMID 10570173]
- MLH1 acts in meiotic mismatch repair [mutant phenotype: PMID 23316435]
- MLH1 acts in meiotic heteroduplex formation [mutant phenotype: PMID 15654114]
Other statements:
- MLH1 (located in cytoplasm) [high throughput direct assay: PMID 14562095]
- MLH1 (located in mitochondrion) [high throughput direct assay: PMID 16823961]
- MLH1 (located in nucleus) [high throughput direct assay: PMID 14562095]
- MLH1 (part of MutLalpha complex) [physical interaction: PMID 10570173]
- MLH1 (part of MutLbeta complex) [physical interaction: PMID 10570173]
- MLH1 (part of MutLgamma complex) [physical interaction: PMID 10570173]